PQBP1 (Homo sapiens): relations recorded in Comparative Toxicogenomics Database
This database curates links between chemicals and genes. Its gene-to-gene pairs are inferred by rule, often only because both genes are linked to the same chemical, so the cited papers may not show a direct effect.

PQBP1 has its state changed by OGA.
PQBP1 is affected by CGP 52608 [PMID 28238834]; FR900359 [PMID 37730182]; N(alpha)-methyl-L-tryptophan [PMID 31054353]; aristolochic acid A [PMID 33212167]; benzo[a]pyrene [PMID 27901495, 33278487]; bisphenol A [PMID 21786754, 30903817]; bleomycin A5 [PMID 21040473]; caffeine [PMID 35688186]; cobalt dichloride [PMID 19376846]; diazinon [PMID 22964155]; diethylstilbestrol [PMID 36621641]; dimethyl sulfoxide [PMID 24834073]; disodium selenite [PMID 18175754]; doxorubicin [PMID 29803840]; enzyme inhibitor [PMID 23301498]; hydrogen peroxide [PMID 21179406]; ivermectin [PMID 32959892]; ketoconazole [PMID 36621641]; paracetamol [PMID 26690555]; ribonucleotide; urethane [PMID 28818685]; valproic acid [PMID 19101580, 25979313, 28001369].
PQBP1 is in a complex with RORA.